Compound: 3beta-Hydroxy-16beta-(hydroxymethyl)-5alpha-androstan-17-one
KEGG compound C14961

[Properties]
  Formula: C20H32O3
  Exact mass: 320.2351
  Mol weight: 320.47

[Cross-references]
  PubChem: 17395959
  ChEBI: 79485
  NIKKAJI: J2.790.796B
